Reactions with no subsystem in an organism that the file does not name (part 4 of 8)
Subsystem of OptFlux repository model EctoGEM-1.0, a genome-scale metabolic model of an organism that the file does not name. It holds 1866 reactions.

- 4 metacyc:OXYGEN-MOLECULE + 3 metacyc:NADPH + metacyc:PROTON + 2 metacyc:ARG → 2 metacyc:L-CITRULLINE + 2 metacyc:NITRIC-OXIDE + 4 metacyc:WATER + 3 metacyc:NADP in the cell. metacyc:NITRIC-OXIDE-SYNTHASE-RXN, no gene assigned.
- metacyc:GTP + metacyc:WATER → metacyc:PROTON + metacyc:DIHYDRONEOPTERIN-P3 + metacyc:FORMATE in the cell. metacyc:GTP-CYCLOHYDRO-I-RXN, no gene assigned.
- 3 metacyc:OXYGEN-MOLECULE + 3 metacyc:NADPH + 2 metacyc:PROTON + metacyc:CPD-8606 ⇌ metacyc:CPD-8609 + metacyc:FORMATE + 4 metacyc:WATER + 3 metacyc:NADP in the cell. metacyc:RXN-13707, no gene assigned.
- metacyc:Saturated-Fatty-Acyl-CoA + metacyc:WATER → metacyc:CPD66-39 + metacyc:CO-A + metacyc:PROTON in the cell. metacyc:THIOESTER-RXN, no gene assigned.
- metacyc:TETRADECANOYL-COA + metacyc:GLYCYL-PEPTIDE ⇌ metacyc:N-TETRADECANOYLGLYCYL-PEPTIDE + metacyc:CO-A in the cell. metacyc:2.3.1.97-RXN, no gene assigned.
- metacyc:ATP + metacyc:CPD-14268 + metacyc:CO-A → metacyc:AMP + metacyc:CPD-14269 + metacyc:PPI in the cell. metacyc:RXN-13290, no gene assigned.
- metacyc:2-Me-Branched-234-Sat-FA + metacyc:ATP + metacyc:CO-A → metacyc:AMP + metacyc:2-Me-Branched-234-Sat-Fatty-Acyl-CoA + metacyc:PPI in the cell. metacyc:RXN66-483, no gene assigned.
- metacyc:ATP + metacyc:5Z8Z11Z14Z17Z-EICOSAPENTAENOATE + metacyc:CO-A → metacyc:PPI + metacyc:AMP + metacyc:CPD-14018 in the cell. metacyc:RXN-12978, no gene assigned.
- metacyc:2-Lysophosphatidylcholines + metacyc:ACYL-COA ⇌ metacyc:CO-A + metacyc:PHOSPHATIDYLCHOLINE in the cell. metacyc:2.3.1.23-RXN, no gene assigned.
- metacyc:ATP + metacyc:CO-A + metacyc:CPD-13711 → metacyc:AMP + metacyc:CPD-13754 + metacyc:PPI in the cell. metacyc:RXN-12746, no gene assigned.
- metacyc:ATP + metacyc:CPD-195 + metacyc:CO-A → metacyc:AMP + metacyc:PPI + metacyc:CPD-196 in the cell. metacyc:R223-RXN, no gene assigned.
- metacyc:OXYGEN-MOLECULE + metacyc:CPD-196 → metacyc:HYDROGEN-PEROXIDE + metacyc:CPD0-2108 in the cell. metacyc:RXN-12669, no gene assigned.
- metacyc:RETINAL + metacyc:OXYGEN-MOLECULE + metacyc:WATER ⇌ metacyc:RETINOATE + metacyc:HYDROGEN-PEROXIDE + metacyc:PROTON in the cell. metacyc:RXN-13681, no gene assigned.
- metacyc:HYDROGEN-PEROXIDE + metacyc:Phenolic-Donors ⇌ 2 metacyc:WATER + 2 metacyc:Phenoxyl-rad-of-phenolic-donors in the cell. metacyc:PEROXID-RXN, no gene assigned.
- metacyc:IMP + metacyc:WATER ⇌ metacyc:PHOSPHORIBOSYL-FORMAMIDO-CARBOXAMIDE in the cell. metacyc:IMPCYCLOHYDROLASE-RXN, no gene assigned.
- metacyc:AICAR + metacyc:10-FORMYL-THF ⇌ metacyc:PHOSPHORIBOSYL-FORMAMIDO-CARBOXAMIDE + metacyc:THF in the cell. metacyc:AICARTRANSFORM-RXN, no gene assigned.
- metacyc:5-PHOSPHO-RIBOSYL-GLYCINEAMIDE + metacyc:10-FORMYL-THF ⇌ metacyc:5-P-RIBOSYL-N-FORMYLGLYCINEAMIDE + metacyc:PROTON + metacyc:THF in the cell. metacyc:GART-RXN, no gene assigned.
- metacyc:SER + metacyc:THF ⇌ metacyc:GLY + metacyc:METHYLENE-THF + metacyc:WATER in the cell. metacyc:GLYOHMETRANS-RXN, no gene assigned.
- metacyc:Triacylglycerols + metacyc:WATER → metacyc:Carboxylates + metacyc:Diacylglycerides + metacyc:PROTON in the cell. metacyc:TRIACYLGLYCEROL-LIPASE-RXN, no gene assigned.
- metacyc:PROTON + metacyc:CPD-9965 + metacyc:MALONYL-COA → metacyc:CPD-10283 + metacyc:CARBON-DIOXIDE + metacyc:CO-A in the cell. metacyc:RXN-13295, no gene assigned.
- metacyc:CPD-11524 + metacyc:CO-A → metacyc:ACETYL-COA + metacyc:CPD-11525 in the cell. metacyc:RXN-10700, no gene assigned.
- metacyc:CARNITINE + metacyc:ACETYL-COA ⇌ metacyc:O-ACETYLCARNITINE + metacyc:CO-A in the cell. metacyc:CARNITINE-O-ACETYLTRANSFERASE-RXN, no gene assigned.
- metacyc:2-OXOBUTANOATE + metacyc:NAD + metacyc:CO-A → metacyc:PROPIONYL-COA + metacyc:NADH + metacyc:CARBON-DIOXIDE in the cell. metacyc:RXN-7790, no gene assigned.
- metacyc:HCO3 + metacyc:PROPIONYL-COA + metacyc:ATP → metacyc:PROTON + metacyc:Pi + metacyc:D-METHYL-MALONYL-COA + metacyc:ADP in the cell. metacyc:PROPIONYL-COA-CARBOXY-RXN, no gene assigned.
- metacyc:DOPAMINE + metacyc:OXYGEN-MOLECULE + metacyc:PROTON + metacyc:ASCORBATE → metacyc:NOREPINEPHRINE + metacyc:WATER + metacyc:L-DEHYDRO-ASCORBATE in the cell. metacyc:DOPAMINE-BETA-MONOOXYGENASE-RXN, no gene assigned.
- metacyc:CPD-548 + metacyc:WATER → metacyc:GLUTATHIONE + metacyc:FORMATE + metacyc:PROTON in the cell. metacyc:S-FORMYLGLUTATHIONE-HYDROLASE-RXN, no gene assigned.
- 3 metacyc:OXYGEN-MOLECULE + 3 metacyc:NADPH + 2 metacyc:PROTON + metacyc:14-alpha-methylsteroids ⇌ 3 metacyc:NADP + metacyc:Delta-14-steroids + 4 metacyc:WATER + metacyc:FORMATE in the cell. metacyc:RXN-13961, no gene assigned.
- metacyc:SACCHAROPINE + metacyc:WATER + metacyc:NAD → metacyc:GLT + metacyc:NADH + metacyc:PROTON + metacyc:ALLYSINE in the cell. metacyc:1.5.1.9-RXN, no gene assigned.
- metacyc:GTP + metacyc:PROTON + metacyc:CPD-488 → metacyc:GUANOSINE DIPHOSPHATE FUCOSE + metacyc:PPI in the cell. metacyc:2.7.7.30-RXN, no gene assigned.
- metacyc:Lactotetraosylceramides + metacyc:GUANOSINE DIPHOSPHATE FUCOSE ⇌ metacyc:III2-a-Fucosyllactotetraosylceramides + metacyc:PROTON + metacyc:GDP in the cell. metacyc:GALACTOSIDE-2-L-FUCOSYLTRANSFERASE-RXN, no gene assigned.
- metacyc:CPD-4187 + metacyc:PROTON + metacyc:NADPH → metacyc:CHOLESTEROL + metacyc:NADP in the cell. metacyc:RXN66-323, no gene assigned.
- metacyc:BUTANOL + metacyc:NADP ⇌ metacyc:BUTANAL + metacyc:NADPH + metacyc:PROTON in the cell. metacyc:ENZRXN-201-RXN, no gene assigned.
- metacyc:Acceptor + metacyc:ASCORBATE + 2 metacyc:PROTON → metacyc:CPD-318 + metacyc:Donor-H2 in the cell. metacyc:RXN-10981, no gene assigned.
- 2 metacyc:CPD-318 → metacyc:ASCORBATE + metacyc:PROTON + metacyc:L-DEHYDRO-ASCORBATE in the cell. metacyc:RXN-3523, no gene assigned.
- 2 metacyc:GLUTATHIONE + metacyc:L-DEHYDRO-ASCORBATE → metacyc:ASCORBATE + metacyc:PROTON + metacyc:OXIDIZED-GLUTATHIONE in the cell. metacyc:1.8.5.1-RXN, no gene assigned.
- metacyc:Xanthine-dehydrogenases + metacyc:OXIDIZED-GLUTATHIONE ⇌ metacyc:Xanthine-oxidases + 2 metacyc:GLUTATHIONE in the cell. metacyc:1.8.4.7-RXN, no gene assigned.
- metacyc:GLUTATHIONE + metacyc:RX → metacyc:S-Substituted-Glutathione + metacyc:HX in the cell. metacyc:GSHTRAN-RXN, no gene assigned.
- metacyc:GLUTATHIONE + metacyc:CPD-9699 → metacyc:CPD-9700 + metacyc:CYS-GLY in the cell. metacyc:RXN-9157, no gene assigned.
- metacyc:CYS-GLY + metacyc:WATER → metacyc:GLY + metacyc:CYS in the cell. metacyc:RXN-6622, no gene assigned.
- metacyc:GLY + metacyc:CPD-207 → metacyc:PROTON + metacyc:CO-A + metacyc:CPD-11715 in the cell. metacyc:RXN-10821, no gene assigned.
- metacyc:CPD-11528 + metacyc:CO-A → metacyc:ACETYL-COA + metacyc:CPD-11529 in the cell. metacyc:RXN-10701, no gene assigned.
- metacyc:D-GLUCOSAMINE-6-P + metacyc:ACETYL-COA → metacyc:N-ACETYL-D-GLUCOSAMINE-6-P + metacyc:PROTON + metacyc:CO-A in the cell. metacyc:GLUCOSAMINEPNACETYLTRANS-RXN, no gene assigned.
- metacyc:CPD-12897 + metacyc:CO-A → metacyc:CPD-12902 + metacyc:ACETYL-COA in the cell. metacyc:RXN-11917, no gene assigned.
- metacyc:GLT + metacyc:ACETYL-COA ⇌ metacyc:ACETYL-GLU + metacyc:PROTON + metacyc:CO-A in the cell. metacyc:N-ACETYLTRANSFER-RXN, no gene assigned.
- metacyc:CO-A + metacyc:CPD-12200 → metacyc:ACETYL-COA + metacyc:CPD-201 in the cell. metacyc:RXN-11246, no gene assigned.
- metacyc:SER + metacyc:ACETYL-COA ⇌ metacyc:CO-A + metacyc:ACETYLSERINE in the cell. metacyc:SERINE-O-ACETTRAN-RXN, no gene assigned.
- metacyc:HS + metacyc:ACETYLSERINE ⇌ metacyc:CYS + metacyc:ACET + metacyc:PROTON in the cell. metacyc:ACSERLY-RXN, no gene assigned.
- metacyc:NADPH + metacyc:PROTON + metacyc:DIHYDROFOLATE → metacyc:NADP + metacyc:THF in the cell. metacyc:DIHYDROFOLATEREDUCT-RXN, no gene assigned.
- metacyc:FORMALDEHYDE + metacyc:THF → metacyc:WATER + metacyc:METHYLENE-THF in the cell. metacyc:RXN-2881, no gene assigned.
- metacyc:WATER + metacyc:Acyl-Phosphates → metacyc:Carboxylates + metacyc:PROTON + metacyc:Pi in the cell. metacyc:ACYLPHOSPHATASE-RXN, no gene assigned.
- metacyc:NADH + metacyc:PROTON + metacyc:K-HEXANOYL-COA → metacyc:NAD + metacyc:OH-HEXANOYL-COA in the cell. metacyc:RXN-12570, no gene assigned.
- metacyc:NAD + metacyc:DIHYDRO-DIOH-BENZOATE → metacyc:2-3-DIHYDROXYBENZOATE + metacyc:NADH + metacyc:PROTON in the cell. metacyc:DHBDEHYD-RXN, no gene assigned.
- metacyc:ETOH + metacyc:NAD ⇌ metacyc:ACETALD + metacyc:NADH + metacyc:PROTON in the cell. metacyc:ALCOHOL-DEHYDROG-RXN, no gene assigned.
- metacyc:NADH-P-OR-NOP + 2 metacyc:PROTON + metacyc:L-DELTA1-PYRROLINE_5-CARBOXYLATE → metacyc:NAD-P-OR-NOP + metacyc:PRO in the cell. metacyc:PYRROLINECARBREDUCT-RXN, no gene assigned.
- metacyc:Acceptor + metacyc:PRO ⇌ metacyc:Donor-H2 + metacyc:PROTON + metacyc:L-DELTA1-PYRROLINE_5-CARBOXYLATE in the cell. metacyc:RXN-821, no gene assigned.
- metacyc:NADPH + metacyc:PROTON + metacyc:CPD-465 → metacyc:PPI + metacyc:SQUALENE + metacyc:NADP in the cell. metacyc:RXN-13724, no gene assigned.
- metacyc:CPD-9977 + metacyc:NADP → metacyc:CPD-9978 + metacyc:PROTON + metacyc:NADPH in the cell. metacyc:RXN-9369, no gene assigned.
- metacyc:ATP + metacyc:FRUCTOSE-6P ⇌ metacyc:ADP + metacyc:CPD-535 + metacyc:PROTON in the cell. metacyc:6-PHOSPHOFRUCTO-2-KINASE-RXN, no gene assigned.
- metacyc:CPD-452 + metacyc:WATER ⇌ metacyc:ACET + metacyc:PROTON + metacyc:CPD-1113 in the cell. metacyc:3.1.1.69-RXN, no gene assigned.
- metacyc:PROPANOL + metacyc:NAD ⇌ metacyc:CPD-665 + metacyc:NADH + metacyc:PROTON in the cell. metacyc:RXN-13198, no gene assigned.
- metacyc:PROTON + metacyc:L-DOPACHROME → metacyc:DIHYDROXYINDOLE + metacyc:CARBON-DIOXIDE in the cell. metacyc:RXN-11403, no gene assigned.
- metacyc:CDPDIACYLGLYCEROL + metacyc:SER ⇌ metacyc:L-1-PHOSPHATIDYL-SERINE + metacyc:CMP + metacyc:PROTON in the cell. metacyc:PHOSPHASERSYN-RXN, no gene assigned.
- metacyc:NADPH + metacyc:PROTON + metacyc:PHENYLACETALDEHYDE → metacyc:NADP + metacyc:CPD-7035 in the cell. metacyc:RXN-13536, no gene assigned.
- 2 metacyc:NADP + metacyc:CO-A + metacyc:MEVALONATE ⇌ 2 metacyc:NADPH + metacyc:3-HYDROXY-3-METHYL-GLUTARYL-COA + 2 metacyc:PROTON in the cell. metacyc:1.1.1.34-RXN, no gene assigned.
- metacyc:3-HYDROXY-3-METHYL-GLUTARYL-COA → metacyc:ACETYL-COA + metacyc:3-KETOBUTYRATE in the cell. metacyc:HYDROXYMETHYLGLUTARYL-COA-LYASE-RXN, no gene assigned.
- metacyc:ACETYL-COA + metacyc:WATER + metacyc:2-KETO-ISOVALERATE → metacyc:CO-A + metacyc:PROTON + metacyc:3-CARBOXY-3-HYDROXY-ISOCAPROATE in the cell. metacyc:2-ISOPROPYLMALATESYN-RXN, no gene assigned.
- metacyc:CO-A + metacyc:WATER + metacyc:CPD-12179 + metacyc:NAD → metacyc:PROTON + metacyc:NADH + metacyc:PROPIONYL-COA + metacyc:HCO3 in the cell. metacyc:1.2.1.27-RXN, no gene assigned.
- metacyc:2-METHYL-ACETO-ACETYL-COA + metacyc:CO-A ⇌ metacyc:PROPIONYL-COA + metacyc:ACETYL-COA in the cell. metacyc:METHYLACETOACETYLCOATHIOL-RXN, no gene assigned.
- metacyc:ACETYL-COA + metacyc:WATER + metacyc:OXALACETIC_ACID ⇌ metacyc:PROTON + metacyc:CO-A + metacyc:CIT in the cell. metacyc:CITSYN-RXN, no gene assigned.
- metacyc:CIT → metacyc:ACET + metacyc:OXALACETIC_ACID in the cell. metacyc:CITLY-RXN, no gene assigned.
- metacyc:ATP + metacyc:OXALACETIC_ACID → metacyc:ADP + metacyc:CARBON-DIOXIDE + metacyc:PHOSPHO-ENOL-PYRUVATE in the cell. metacyc:PEPCARBOXYKIN-RXN, no gene assigned.
- metacyc:ATP + metacyc:2-DEOXYRIBOSE ⇌ metacyc:DEOXY-RIBOSE-5P + metacyc:PROTON + metacyc:ADP in the cell. metacyc:RXN-14223, no gene assigned.
- metacyc:PYRUVATE + metacyc:NADH + metacyc:PROTON → metacyc:D-LACTATE + metacyc:NAD in the cell. metacyc:DLACTDEHYDROGNAD-RXN, no gene assigned.
- metacyc:NAD + metacyc:CPD-2961 → metacyc:RIBULOSE-5P + metacyc:NADH + metacyc:CARBON-DIOXIDE in the cell. metacyc:RXN-3341, no gene assigned.
- metacyc:CPD-12908 + metacyc:OXYGEN-MOLECULE + metacyc:NADH + metacyc:FERRICYTOCHROME-B5 → metacyc:CPD-12909 + metacyc:FERROCYTOCHROME-B5 + metacyc:WATER + metacyc:NAD in the cell. metacyc:RXN-11932, no gene assigned.
- metacyc:CPD-568 + metacyc:OXYGEN-MOLECULE + metacyc:WATER → metacyc:PUTRESCINE + metacyc:CPD-10687 + metacyc:HYDROGEN-PEROXIDE in the cell. metacyc:RXN-12091, no gene assigned.
- metacyc:Aldehydes + metacyc:OXYGEN-MOLECULE + metacyc:WATER ⇌ metacyc:PROTON + metacyc:Carboxylates + metacyc:HYDROGEN-PEROXIDE in the cell. metacyc:ALDEHYDE-OXIDASE-RXN, no gene assigned.
- 2 metacyc:ASCORBATE + metacyc:PROTON + metacyc:HYDROGEN-PEROXIDE → metacyc:L-DEHYDRO-ASCORBATE + metacyc:ASCORBATE + 2 metacyc:WATER in the cell. metacyc:RXN-12440, no gene assigned.
- metacyc:CHOCOLA_A + metacyc:WATER → metacyc:Retinols + metacyc:PALMITATE + metacyc:PROTON in the cell. metacyc:RETINYL-PALMITATE-ESTERASE-RXN, no gene assigned.
- 3 metacyc:NADH-P-OR-NOP + metacyc:NITRITE + 5 metacyc:PROTON → 3 metacyc:NAD-P-OR-NOP + metacyc:AMMONIUM + 2 metacyc:WATER in the cell. metacyc:RXN0-6377, no gene assigned.
- metacyc:DCMP + metacyc:WATER → metacyc:DUMP + metacyc:AMMONIA in the cell. metacyc:DCMP-DEAMINASE-RXN, no gene assigned.
- metacyc:DUMP + metacyc:METHYLENE-THF → metacyc:TMP + metacyc:DIHYDROFOLATE in the cell. metacyc:THYMIDYLATESYN-RXN, no gene assigned.
- metacyc:TMP + metacyc:ATP → metacyc:TDP + metacyc:ADP in the cell. metacyc:DTMPKI-RXN, no gene assigned.
- metacyc:ATP + metacyc:CREATINE ⇌ metacyc:ADP + metacyc:CREATINE-P + metacyc:PROTON in the cell. metacyc:CREATINE-KINASE-RXN, no gene assigned.
- metacyc:PROTON + metacyc:R-4-PHOSPHOPANTOTHENOYL-L-CYSTEINE → metacyc:CARBON-DIOXIDE + metacyc:PANTETHEINE-P in the cell. metacyc:P-PANTOCYSDECARB-RXN, no gene assigned.
- metacyc:ATP + metacyc:PROTON + metacyc:PANTETHEINE-P → metacyc:PPI + metacyc:DEPHOSPHO-COA in the cell. metacyc:PANTEPADENYLYLTRAN-RXN, no gene assigned.
- metacyc:ATP + metacyc:DEPHOSPHO-COA → metacyc:ADP + metacyc:PROTON + metacyc:CO-A in the cell. metacyc:DEPHOSPHOCOAKIN-RXN, no gene assigned.
- metacyc:GLYCEROL-3P + metacyc:CPD-14772 ⇌ metacyc:CO-A + metacyc:CPD-14828 in the cell. metacyc:RXN-13805, no gene assigned.
- metacyc:ATP + metacyc:CIT + metacyc:CO-A → metacyc:Pi + metacyc:ACETYL-COA + metacyc:OXALACETIC_ACID + metacyc:ADP in the cell. metacyc:ATP-CITRATE-PRO-S--LYASE-RXN, no gene assigned.
- metacyc:L-ASPARTATE + metacyc:2-KETOGLUTARATE ⇌ metacyc:GLT + metacyc:OXALACETIC_ACID in the cell. metacyc:ASPAMINOTRANS-RXN, no gene assigned.
- metacyc:L-ASPARTATE + metacyc:2-KETOGLUTARATE ⇌ metacyc:OXALACETIC_ACID + metacyc:GLT in the cell. metacyc:RXN-13697, no gene assigned.
- metacyc:L-CYSTEATE + metacyc:2-KETOGLUTARATE ⇌ metacyc:GLT + metacyc:CPD-380 in the cell. metacyc:RXN-11737, no gene assigned.
- metacyc:VAL + metacyc:2-KETOGLUTARATE ⇌ metacyc:GLT + metacyc:2-KETO-ISOVALERATE in the cell. metacyc:BRANCHED-CHAINAMINOTRANSFERVAL-RXN, no gene assigned.
- metacyc:N-ALPHA-ACETYLORNITHINE + metacyc:GLT → metacyc:L-ORNITHINE + metacyc:ACETYL-GLU in the cell. metacyc:GLUTAMATE-N-ACETYLTRANSFERASE-RXN, no gene assigned.
- metacyc:2-Oxo-carboxylates + metacyc:L-ORNITHINE ⇌ metacyc:Amino-Acids-20 + metacyc:L-GLUTAMATE_GAMMA-SEMIALDEHYDE in the cell. metacyc:ORNITHINE--OXO-ACID-AMINOTRANSFERASE-RXN, no gene assigned.
- metacyc:L-ORNITHINE + metacyc:2-KETOGLUTARATE ⇌ metacyc:GLT + metacyc:L-GLUTAMATE_GAMMA-SEMIALDEHYDE in the cell. metacyc:ORNITHINE-GLU-AMINOTRANSFORASE-RXN, no gene assigned.
- metacyc:CPD-466 + metacyc:2-KETOGLUTARATE ⇌ metacyc:GLT + metacyc:CH3-MALONATE-S-ALD in the cell. metacyc:2.6.1.22-RXN, no gene assigned.
- metacyc:GLT + metacyc:3OH-4P-OH-ALPHA-KETOBUTYRATE ⇌ metacyc:2-KETOGLUTARATE + metacyc:4-PHOSPHONOOXY-THREONINE in the cell. metacyc:PSERTRANSAMPYR-RXN, no gene assigned.
- metacyc:2-KETOGLUTARATE + metacyc:3-HYDROXY-L-KYNURENINE → metacyc:GLT + metacyc:CPD-11552 in the cell. metacyc:RXN-10721, no gene assigned.
- metacyc:CPD-11552 → metacyc:XANTHURENATE + metacyc:WATER + metacyc:PROTON in the cell. metacyc:RXN-10722, no gene assigned.
- metacyc:GMP + metacyc:WATER → metacyc:GUANOSINE + metacyc:Pi in the cell. metacyc:RXN-7609, no gene assigned.
- metacyc:GUANOSINE + metacyc:WATER → metacyc:GUANINE + metacyc:RIBOSE in the cell. metacyc:RXN0-366, no gene assigned.
- metacyc:ATP + metacyc:RIBOSE → metacyc:ADP + metacyc:RIBOSE-5P + metacyc:PROTON in the cell. metacyc:RIBOKIN-RXN, no gene assigned.
- metacyc:NADH-P-OR-NOP + metacyc:BILIVERDINE + metacyc:PROTON → metacyc:NAD-P-OR-NOP + metacyc:BILIRUBIN in the cell. metacyc:BILIVERDIN-REDUCTASE-RXN, no gene assigned.
- metacyc:NAD-P-OR-NOP + metacyc:CPD-8613 → metacyc:NADH-P-OR-NOP + metacyc:CPD-8614 + metacyc:CARBON-DIOXIDE in the cell. metacyc:RXN66-18, no gene assigned.
- metacyc:OXYGEN-MOLECULE + metacyc:CPD1F-130 + metacyc:PROTON + metacyc:NADH-P-OR-NOP → metacyc:NAD-P-OR-NOP + metacyc:CPD1F-131 + metacyc:WATER in the cell. metacyc:RXN-7978, no gene assigned.
- 2 metacyc:2-AMINOPHENOL + metacyc:OXYGEN-MOLECULE ⇌ 2 metacyc:CPD-14152 + 2 metacyc:WATER in the cell. metacyc:RXN-13159, no gene assigned.
- metacyc:Acceptor + 2 metacyc:CPD-14152 → metacyc:ISOPHENOXAZINE + metacyc:Donor-H2 in the cell. metacyc:RXN-13160, no gene assigned.
- metacyc:Acceptor + 2 metacyc:2-AMINOPHENOL + metacyc:OXYGEN-MOLECULE ⇌ metacyc:Donor-H2 + metacyc:ISOPHENOXAZINE + 2 metacyc:WATER in the cell. metacyc:O-AMINOPHENOL-OXIDASE-RXN, no gene assigned.
- metacyc:HOMO-CIS-ACONITATE + metacyc:WATER → metacyc:HOMO-I-CIT in the cell. metacyc:HOMOACONITATE-HYDRATASE-RXN, no gene assigned.
- metacyc:TRANS-D2-ENOYL-COA + metacyc:WATER → metacyc:L-3-HYDROXYACYL-COA in the cell. metacyc:ENOYL-COA-HYDRAT-RXN, no gene assigned.
- metacyc:GTP + 3 metacyc:WATER → 2 metacyc:PROTON + metacyc:PPI + metacyc:DIAMINO-OH-PHOSPHORIBOSYLAMINO-PYR + metacyc:FORMATE in the cell. metacyc:GTP-CYCLOHYDRO-II-RXN, no gene assigned.
- metacyc:DIAMINO-OH-PHOSPHORIBOSYLAMINO-PYR + metacyc:WATER → metacyc:CPD-602 + metacyc:AMMONIA in the cell. metacyc:RIBOFLAVINSYNDEAM-RXN, no gene assigned.
- metacyc:NADPH + metacyc:CPD-602 + metacyc:PROTON → metacyc:NADP + metacyc:CPD-1086 in the cell. metacyc:RIBOFLAVINSYNREDUC-RXN, no gene assigned.
- metacyc:GLYCEROL + metacyc:NADP ⇌ metacyc:GLYCERALD + metacyc:PROTON + metacyc:NADPH in the cell. metacyc:GLYCEROL-DEHYDROGENASE-NADP+-RXN, no gene assigned.
- metacyc:L-1-PHOSPHATIDYL-ETHANOLAMINE + metacyc:WATER ⇌ metacyc:Fatty-Acids + metacyc:PROTON + metacyc:2-LYSOPHOSPHATIDYLETHANOLAMINES in the cell. metacyc:RXN0-6725, no gene assigned.
- metacyc:THZ-P + metacyc:PROTON + metacyc:AMINO-HYDROXYMETHYL-METHYLPYRIMIDINE-PP → metacyc:PPI + metacyc:THIAMINE-P in the cell. metacyc:THI-P-SYN-RXN, no gene assigned.
- metacyc:THIAMINE-P + metacyc:WATER → metacyc:THIAMINE + metacyc:Pi in the cell. metacyc:RXNQT-4191, no gene assigned.
- metacyc:THIAMINE + metacyc:ATP → metacyc:AMP + metacyc:PROTON + metacyc:THIAMINE-PYROPHOSPHATE in the cell. metacyc:THIAMIN-PYROPHOSPHOKINASE-RXN, no gene assigned.
- metacyc:PROTON + metacyc:ISOBUTYRYL-COA + metacyc:FAD → metacyc:METHACRYLYL-COA + metacyc:FADH2 in the cell. metacyc:MEPROPCOA-FAD-RXN, no gene assigned.
- metacyc:CPD-12173 ⇌ metacyc:METHACRYLYL-COA + metacyc:WATER in the cell. metacyc:METHYLACYLYLCOA-HYDROXY-RXN, no gene assigned.
- metacyc:Diacylglycerides + metacyc:WATER → metacyc:CPD-409 + metacyc:Fatty-Acids in the cell. metacyc:RXN-1602, no gene assigned.
- metacyc:CPD-409 → metacyc:CPD-504 in the cell. metacyc:RXN-1603, no gene assigned.
- 2 metacyc:DIACYLGLYCEROL ⇌ metacyc:CPD-409 + metacyc:Triacylglycerols in the cell. metacyc:RXN-12383, no gene assigned.
- metacyc:Nucleoside-Triphosphates + metacyc:WATER → metacyc:Nucleoside-Diphosphates + metacyc:Pi + metacyc:PROTON in the cell. metacyc:NUCLEOSIDE-TRIPHOSPHATASE-RXN, no gene assigned.
- metacyc:ATP + 2 metacyc:PROTON + metacyc:SELENATE → metacyc:PPI + metacyc:CPD-13713 in the cell. metacyc:RXN-12720, no gene assigned.
- metacyc:SER + metacyc:PROTON + metacyc:PALMITYL-COA → metacyc:CO-A + metacyc:DEHYDROSPHINGANINE + metacyc:CARBON-DIOXIDE in the cell. metacyc:SERINE-C-PALMITOYLTRANSFERASE-RXN, no gene assigned.
- metacyc:Long-Chain-Fatty-Acids + metacyc:ATP + metacyc:CO-A → metacyc:AMP + metacyc:Long-Chain-Acyl-CoAs + metacyc:PPI in the cell. metacyc:RXN-7904, no gene assigned.
- metacyc:Long-Chain-Acyl-CoAs + metacyc:ACYL-SN-GLYCEROL-3P → metacyc:L-PHOSPHATIDATE + metacyc:CO-A in the cell. metacyc:RXN-1623, no gene assigned.
- metacyc:ATP + metacyc:CPD-3617 + metacyc:CO-A → metacyc:AMP + metacyc:CPD-10267 + metacyc:PPI in the cell. metacyc:RXN-13614, no gene assigned.
- metacyc:ETF-Oxidized + metacyc:CPD-10267 → metacyc:ETF-Reduced + metacyc:T2-DECENOYL-COA in the cell. metacyc:RXN-13615, no gene assigned.
- metacyc:NADP + metacyc:T2-DECENOYL-COA ⇌ metacyc:NADPH + metacyc:PROTON + metacyc:T2-C4-DECADIENYL-COA in the cell. metacyc:DIENOYLCOAREDUCT-RXN, no gene assigned.
- metacyc:GLUCOSAMINYL-ETCETERA-MANNOSYL-R + metacyc:UDP-N-ACETYL-D-GLUCOSAMINE ⇌ metacyc:GLUCOSAMINYL-14-ETCETERA-MANNOSYL-R + metacyc:UDP + metacyc:PROTON in the cell. metacyc:RXN-7873, no gene assigned.
- metacyc:CPD-13576 + 2 metacyc:PROTON + metacyc:AMINO-HYDROXYMETHYL-METHYLPYRIMIDINE-PP → metacyc:PPI + metacyc:THIAMINE-P + metacyc:CARBON-DIOXIDE in the cell. metacyc:RXN-12610, no gene assigned.
- metacyc:BUTANAL + metacyc:NADH + metacyc:PROTON → metacyc:BUTANOL + metacyc:NAD in the cell. metacyc:ENZRXN-161-RXN, no gene assigned.
- metacyc:PREGNENOLONE + metacyc:NAD → metacyc:NADH + metacyc:PROTON + metacyc:CPD66-28 in the cell. metacyc:RXN66-353, no gene assigned.
- metacyc:Thiopurines + metacyc:S-ADENOSYLMETHIONINE ⇌ metacyc:Thiopurine-Methylethers + metacyc:PROTON + metacyc:ADENOSYL-HOMO-CYS in the cell. metacyc:THIOPURINE-S-METHYLTRANSFERASE-RXN, no gene assigned.
- metacyc:DIHYDROKAEMPFEROL-CMPD + 2 metacyc:PROTON + metacyc:NADPH → metacyc:LEUCOPELARGONIDIN-CMPD + metacyc:NADP in the cell. metacyc:DIHYDROKAEMPFEROL-4-REDUCTASE-RXN, no gene assigned.
- metacyc:MAL + metacyc:NADP → metacyc:PYRUVATE + metacyc:NADPH + metacyc:CARBON-DIOXIDE in the cell. metacyc:MALIC-NADP-RXN, no gene assigned.
- metacyc:PHE + metacyc:OXYGEN-MOLECULE + metacyc:NADPH → metacyc:CPD-13029 + metacyc:NADP + metacyc:WATER in the cell. metacyc:RXN-12066, no gene assigned.
- metacyc:CPD-13376 + metacyc:WATER → metacyc:GALACTOSE + metacyc:CPD-13375 in the cell. metacyc:RXN-12398, no gene assigned.
- metacyc:P-COUMAROYL-COA + metacyc:WATER → metacyc:CPD-12199 in the cell. metacyc:RXN-11244, no gene assigned.
- metacyc:NAD + metacyc:CPD-12199 → metacyc:NADH + metacyc:CPD-12200 + metacyc:PROTON in the cell. metacyc:RXN-11245, no gene assigned.
- metacyc:NADH + metacyc:PROTON + metacyc:OXALO-SUCCINATE → metacyc:THREO-DS-ISO-CITRATE + metacyc:NAD in the cell. metacyc:R23-RXN, no gene assigned.
- metacyc:CPD-4143 + metacyc:NAD → metacyc:CPD-13793 + metacyc:NADH + metacyc:PROTON in the cell. metacyc:RXN-12789, no gene assigned.
- metacyc:OXYGEN-MOLECULE + metacyc:CPD1F-131 + metacyc:PROTON + metacyc:NADH-P-OR-NOP → metacyc:NAD-P-OR-NOP + metacyc:CPD1F-133 + metacyc:WATER in the cell. metacyc:RXN-7979, no gene assigned.
- metacyc:WATER + metacyc:CPD-8892 → metacyc:6Z8E10E14Z-5S12R-512-DIHYDROXYI in the cell. metacyc:LEUKOTRIENE-A4-HYDROLASE-RXN, no gene assigned.
- metacyc:NAD-P-OR-NOP + metacyc:INDOLE_ACETALDEHYDE + metacyc:WATER → metacyc:INDOLE ACETATE AUXIN + metacyc:NADH-P-OR-NOP + 2 metacyc:PROTON in the cell. metacyc:RXN-5581, no gene assigned.
- metacyc:L-1-phosphatidyl-inositols + metacyc:UDP-N-ACETYL-D-GLUCOSAMINE ⇌ metacyc:CPD-452 + metacyc:PROTON + metacyc:UDP in the cell. metacyc:2.4.1.198-RXN, no gene assigned.
- metacyc:NAD-P-OR-NOP + metacyc:S-HYDROXYMETHYLGLUTATHIONE ⇌ metacyc:NADH-P-OR-NOP + metacyc:PROTON + metacyc:CPD-548 in the cell. metacyc:RXN-2962, no gene assigned.
- metacyc:GDP-4-DEHYDRO-6-DEOXY-D-MANNOSE + metacyc:NADPH + metacyc:PROTON → metacyc:CPD-13118 + metacyc:NADP in the cell. metacyc:1.1.1.271-RXN, no gene assigned.
- metacyc:TRANS-D2-ENOYL-COA + metacyc:NADP ⇌ metacyc:TETRADEHYDROACYL-COA + metacyc:PROTON + metacyc:NADPH in the cell. metacyc:RXN-7911, no gene assigned.
- metacyc:NAD + metacyc:S-3-HYDROXYBUTANOYL-COA ⇌ metacyc:NADH + metacyc:PROTON + metacyc:ACETOACETYL-COA in the cell. metacyc:RXN-11662, no gene assigned.
- metacyc:NADPH + metacyc:ACETOACETYL-COA + metacyc:PROTON → metacyc:NADP + metacyc:S-3-HYDROXYBUTANOYL-COA in the cell. metacyc:3-HYDROXYBUTYRYL-COA-DEHYDROGENASE-RXN, no gene assigned.
- metacyc:S-3-HYDROXYBUTANOYL-COA ⇌ metacyc:CROTONYL-COA + metacyc:WATER in the cell. metacyc:RXN-11667, no gene assigned.
- metacyc:N-Acylated-Aliphatic-Amino-Acids + metacyc:WATER ⇌ metacyc:Carboxylates + metacyc:Aliphatic-L-Amino-Acids in the cell. metacyc:AMINOACYLASE-RXN, no gene assigned.
- metacyc:Aldehydes + metacyc:Acceptor + metacyc:WATER ⇌ metacyc:Donor-H2 + metacyc:Carboxylates + metacyc:PROTON in the cell. metacyc:1.2.99.7-RXN, no gene assigned.
- metacyc:CPD-4141 + metacyc:NADPH + metacyc:PROTON → metacyc:CPD-707 + metacyc:NADP in the cell. metacyc:RXN-708, no gene assigned.
- metacyc:XYLITOL + metacyc:NADP ⇌ metacyc:L-XYLULOSE + metacyc:NADPH + metacyc:PROTON in the cell. metacyc:L-XYLULOSE-REDUCTASE-RXN, no gene assigned.
- metacyc:DIHYDROXYPHENYLGLYCOLALDEHYDE + metacyc:NADH + metacyc:PROTON → metacyc:CPD-11878 + metacyc:NAD in the cell. metacyc:RXN-10911, no gene assigned.
- metacyc:CPD-12909 + metacyc:NAD → metacyc:CPD-12910 + metacyc:CARBON-DIOXIDE + metacyc:NADH in the cell. metacyc:RXN-11933, no gene assigned.
- metacyc:NADH + metacyc:WATER → metacyc:NMNH + metacyc:AMP + 2 metacyc:PROTON in the cell. metacyc:RXN0-4401, no gene assigned.
- metacyc:GUANOSINE DIPHOSPHATE FUCOSE + metacyc:B-D-Gal-14-B-D-NAcGln-Glglycopeptides ⇌ metacyc:GDP + metacyc:CPD-8594 + metacyc:PROTON in the cell. metacyc:GALACTOSIDE-3-FUCOSYLTRANSFERASE-RXN, no gene assigned.
- metacyc:PROTON + metacyc:NADH-P-OR-NOP + metacyc:HYDROXY-METHYL-BUTENYL-DIP → metacyc:NAD-P-OR-NOP + metacyc:WATER + metacyc:DELTA3-ISOPENTENYL-PP in the cell. metacyc:ISPH2-RXN, no gene assigned.
- metacyc:DELTA3-ISOPENTENYL-PP ⇌ metacyc:CPD-4211 in the cell. metacyc:IPPISOM-RXN, no gene assigned.
- metacyc:CPD-7109 + metacyc:CPD-4211 → metacyc:PPI + metacyc:CPD-7105 in the cell. metacyc:RXN-7810, no gene assigned.
- metacyc:3-METHYL-1-246-TRIHYDROXYPHENYLBUTAN + metacyc:CPD-4211 → metacyc:CPD-7109 + metacyc:PPI + metacyc:PROTON in the cell. metacyc:RXN-7811, no gene assigned.
- metacyc:CPD-4142 + metacyc:NADPH + metacyc:PROTON → metacyc:CPD-4143 + metacyc:NADP in the cell. metacyc:RXN-4224, no gene assigned.
- metacyc:CPD-9976 + metacyc:NADP ⇌ metacyc:CPD-9978 + metacyc:PROTON + metacyc:NADPH in the cell. metacyc:RXN-9370, no gene assigned.
- metacyc:CYTIDINE + metacyc:GTP ⇌ metacyc:CMP + metacyc:GDP + metacyc:PROTON in the cell. metacyc:CYTIDINEKIN-RXN, no gene assigned.
- metacyc:S-ADENOSYLMETHIONINE + metacyc:PROTON → metacyc:CARBON-DIOXIDE + metacyc:S-ADENOSYLMETHIONINAMINE in the cell. metacyc:SAMDECARB-RXN, no gene assigned.
- metacyc:SPERMIDINE + metacyc:S-ADENOSYLMETHIONINAMINE → metacyc:SPERMINE + metacyc:PROTON + metacyc:5-METHYLTHIOADENOSINE in the cell. metacyc:SPERMINE-SYNTHASE-RXN, no gene assigned.
- metacyc:CPD-13575 + 2 metacyc:PROTON + metacyc:AMINO-HYDROXYMETHYL-METHYLPYRIMIDINE-PP → metacyc:PPI + metacyc:THIAMINE-P + metacyc:CARBON-DIOXIDE in the cell. metacyc:RXN-12611, no gene assigned.
- metacyc:PLASTOQUINONE + metacyc:NADH-P-OR-NOP + metacyc:PROTON ⇌ metacyc:NAD-P-OR-NOP + metacyc:PLASTOQUINOL-1 in the cell. metacyc:RXN-12303, no gene assigned.
- metacyc:NAD-P-OR-NOP + metacyc:CPD-4577 → metacyc:NADH-P-OR-NOP + metacyc:CARBON-DIOXIDE + metacyc:CPD-4578 in the cell. metacyc:RXN66-313, no gene assigned.
- metacyc:NAD-P-OR-NOP + metacyc:GLC ⇌ metacyc:NADH-P-OR-NOP + metacyc:GLC-D-LACTONE + metacyc:PROTON in the cell. metacyc:GLUCOSE-1-DEHYDROGENASE-RXN, no gene assigned.
- metacyc:Acceptor + metacyc:D-Glucose ⇌ metacyc:GLC-D-LACTONE + metacyc:Donor-H2 in the cell. metacyc:RXN-11334, no gene assigned.
- 2 metacyc:PROTON + metacyc:GLC-D-LACTONE + 2 metacyc:E- ⇌ metacyc:GLC in the cell. metacyc:RXN0-6372, no gene assigned.
- metacyc:Ubiquinones + metacyc:GLC → metacyc:GLC-D-LACTONE + metacyc:Ubiquinols in the cell. metacyc:RXN0-6373, no gene assigned.
- metacyc:ACETALD + metacyc:Ubiquinols → metacyc:Ubiquinones + metacyc:ETOH in the cell. metacyc:RXN-11039, no gene assigned.
- metacyc:Ubiquinones + metacyc:PYRUVATE + metacyc:WATER → metacyc:Ubiquinols + metacyc:ACET + metacyc:CARBON-DIOXIDE in the cell. metacyc:RXN-11496, no gene assigned.
- metacyc:ACETALD + metacyc:OXYGEN-MOLECULE + metacyc:WATER ⇌ metacyc:PROTON + metacyc:ACET + metacyc:HYDROGEN-PEROXIDE in the cell. metacyc:RXN-8092, no gene assigned.
- metacyc:PROTON + metacyc:MALONYL-COA + metacyc:GAMMA-LINOLENOYL-COA → metacyc:CPD-14404 + metacyc:CARBON-DIOXIDE + metacyc:CO-A in the cell. metacyc:RXN-12777, no gene assigned.
- metacyc:NAD + metacyc:CO-A + metacyc:WATER + metacyc:CH3-MALONATE-S-ALD → metacyc:NADH + metacyc:HCO3 + metacyc:PROPIONYL-COA + metacyc:PROTON in the cell. metacyc:RXN-11213, no gene assigned.
- metacyc:PROPIONYL-COA + metacyc:ACETYL-COA ⇌ metacyc:CO-A + metacyc:CPD-13534 in the cell. metacyc:RXN-12561, no gene assigned.
- metacyc:3-KETOACYL-COA + metacyc:CO-A → metacyc:Saturated-Fatty-Acyl-CoA + metacyc:ACETYL-COA in the cell. metacyc:KETOACYLCOATHIOL-RXN, no gene assigned.
- metacyc:ACETYL-COA + metacyc:CHOLINE ⇌ metacyc:CO-A + metacyc:ACETYLCHOLINE in the cell. metacyc:CHOLINE-O-ACETYLTRANSFERASE-RXN, no gene assigned.
- metacyc:GTP + metacyc:CO-A + metacyc:ITACONATE → metacyc:Pi + metacyc:GDP + metacyc:CPD-1137 in the cell. metacyc:RXN-8988, no gene assigned.
- metacyc:Protein-Serines + metacyc:CPD-13118 ⇌ metacyc:L-fucose-protein-serine + metacyc:GDP in the cell. metacyc:2.4.1.221-RXN, no gene assigned.
- metacyc:ATP + metacyc:GDP → metacyc:GTP + metacyc:ADP in the cell. metacyc:GDPKIN-RXN, no gene assigned.
- metacyc:ATP + metacyc:GTP → metacyc:AMP + metacyc:GDP-TP in the cell. metacyc:GTPPYPHOSKIN-RXN, no gene assigned.
- metacyc:GTP + metacyc:WATER → metacyc:GDP + metacyc:Pi + metacyc:PROTON in the cell. metacyc:3.6.5.3-RXN, no gene assigned.
- metacyc:NAD + metacyc:WATER + metacyc:CPD-15163 ⇌ 2 metacyc:PROTON + metacyc:NADH + metacyc:CPD-661 in the cell. metacyc:RXN-14224, no gene assigned.
- metacyc:PHE + metacyc:PROTON → metacyc:CARBON-DIOXIDE + metacyc:PHENYLETHYLAMINE in the cell. metacyc:PHENYLALANINE-DECARBOXYLASE-RXN, no gene assigned.
- metacyc:NAD + metacyc:2-METHYL-3-HYDROXY-BUTYRYL-COA ⇌ metacyc:NADH + metacyc:2-METHYL-ACETO-ACETYL-COA + metacyc:PROTON in the cell. metacyc:1.1.1.178-RXN, no gene assigned.
- metacyc:SPERMIDINE + metacyc:NAD ⇌ metacyc:CPD-14378 + metacyc:PROTON + metacyc:NADH in the cell. metacyc:RXN-13414, no gene assigned.
- metacyc:CPD-474 + 2 metacyc:PROTON + metacyc:NADPH → metacyc:CPD-590 + metacyc:NADP in the cell. metacyc:RXN-600, no gene assigned.
- 3 metacyc:OXYGEN-MOLECULE + 3 metacyc:NADPH + 2 metacyc:PROTON + metacyc:MG-PROTOPORPHYRIN-MONOMETHYL-ESTER ⇌ metacyc:DIVINYL-PROTOCHLOROPHYLLIDE-A + 5 metacyc:WATER + 3 metacyc:NADP in the cell. metacyc:RXN-13191, no gene assigned.
- metacyc:WATER + metacyc:Chitodextrins → metacyc:CHITOBIOSE in the cell. metacyc:RXN-12623, no gene assigned.
- metacyc:XTP + metacyc:WATER → metacyc:XANTHOSINE-5-PHOSPHATE + metacyc:PROTON + metacyc:PPI in the cell. metacyc:RXN0-1603, no gene assigned.
- metacyc:NAD + metacyc:5-METHYL-THF ⇌ metacyc:NADH + metacyc:PROTON + metacyc:METHYLENE-THF in the cell. metacyc:1.5.1.20-RXN, no gene assigned.
- metacyc:NAD + metacyc:METHYLENE-THF → metacyc:NADH + metacyc:5-10-METHENYL-THF in the cell. metacyc:1.5.1.15-RXN, no gene assigned.
- metacyc:OXYGEN-MOLECULE + metacyc:CPD-4124 + metacyc:NADH + metacyc:FERRICYTOCHROME-B5 → metacyc:CPD-12911 + metacyc:FERROCYTOCHROME-B5 + metacyc:WATER + metacyc:NAD in the cell. metacyc:RXN-11935, no gene assigned.
- metacyc:D-MYO-INOSITOL-1-MONOPHOSPHATE + metacyc:WATER → metacyc:MYO-INOSITOL + metacyc:Pi in the cell. metacyc:RXN0-5408, no gene assigned.
- metacyc:CDPDIACYLGLYCEROL + metacyc:MYO-INOSITOL → metacyc:L-1-phosphatidyl-inositols + metacyc:CMP + metacyc:PROTON in the cell. metacyc:2.7.8.11-RXN, no gene assigned.
- metacyc:PROTON + metacyc:CPD-11740 → metacyc:3-HYDROHYDROXYPHOSPHORYLPYRUVATE + metacyc:CARBON-DIOXIDE in the cell. metacyc:RXN-10828, no gene assigned.
- metacyc:PROTON + metacyc:CPD-6972 → metacyc:CPD-9925 + metacyc:WATER in the cell. metacyc:NAPHTHOATE-SYN-RXN, no gene assigned.
- metacyc:NAD + metacyc:WATER → metacyc:NICOTINAMIDE_NUCLEOTIDE + metacyc:AMP + 2 metacyc:PROTON in the cell. metacyc:NADPYROPHOSPHAT-RXN, no gene assigned.
- metacyc:ATP + metacyc:MEVALONATE ⇌ metacyc:ADP + metacyc:PROTON + metacyc:CPD-499 in the cell. metacyc:MEVALONATE-KINASE-RXN, no gene assigned.
- 2 metacyc:ASCORBATE + metacyc:CPD1F-133 + 2 metacyc:PROTON ⇌ 2 metacyc:L-DEHYDRO-ASCORBATE + metacyc:CPD1F-130 + 2 metacyc:WATER in the cell. metacyc:RXN-13185, no gene assigned.
- metacyc:DEOXYADENOSINE + metacyc:WATER → metacyc:DEOXYINOSINE + metacyc:AMMONIA in the cell. metacyc:ADDALT-RXN, no gene assigned.
- metacyc:12-DICHLOROETHANE + metacyc:WATER → metacyc:PROTON + metacyc:CL- + metacyc:2-CHLOROETHANOL in the cell. metacyc:DHLAXANAU-RXN, no gene assigned.
- metacyc:2-KETOGLUTARATE + metacyc:PROTON + metacyc:ISOCHORISMATE → metacyc:CARBON-DIOXIDE + metacyc:CPD-9924 in the cell. metacyc:2.5.1.64-RXN, no gene assigned.
- metacyc:Protein-Histidines + metacyc:ATP ⇌ metacyc:Protein-phospho-L-histidines + metacyc:PROTON + metacyc:ADP in the cell. metacyc:2.7.13.3-RXN, no gene assigned.
- metacyc:PROTON + 2 metacyc:Reduced-ferredoxins + metacyc:2C-METH-D-ERYTHRITOL-CYCLODIPHOSPHATE → 2 metacyc:Oxidized-ferredoxins + metacyc:HYDROXY-METHYL-BUTENYL-DIP + metacyc:WATER in the cell. metacyc:RXN0-882, no gene assigned.
- metacyc:CPD-13377 + metacyc:WATER → metacyc:GALACTOSE + metacyc:CPD-13375 in the cell. metacyc:RXN-12399, no gene assigned.
- metacyc:WATER + metacyc:1-4-alpha-D-Glucan → metacyc:ALPHA-GLUCOSE + metacyc:1-4-alpha-D-Glucan in the cell. metacyc:MALTODEXGLUCOSID-RXN, no gene assigned.
- metacyc:LACTOSE + metacyc:WATER → metacyc:GLC + metacyc:GALACTOSE in the cell. metacyc:BETAGALACTOSID-RXN, no gene assigned.
- metacyc:5-10-METHENYL-THF + metacyc:WATER → metacyc:5-FORMYL-THF + metacyc:PROTON in the cell. metacyc:RXN-6321, no gene assigned.
- metacyc:ATP + metacyc:5-FORMYL-THF → metacyc:5-10-METHENYL-THF + metacyc:ADP + metacyc:Pi in the cell. metacyc:5-FORMYL-THF-CYCLO-LIGASE-RXN, no gene assigned.
- metacyc:DIACYLGLYCEROL + metacyc:ATP ⇌ metacyc:L-PHOSPHATIDATE + metacyc:ADP + metacyc:PROTON in the cell. metacyc:DIACYLGLYKIN-RXN, no gene assigned.
- metacyc:PROTON + metacyc:CPD-659 → metacyc:PHE + metacyc:WATER + metacyc:CARBON-DIOXIDE in the cell. metacyc:CARBOXYCYCLOHEXADIENYL-DEHYDRATASE-RXN, no gene assigned.
- metacyc:WATER + metacyc:Chitodextrins → metacyc:CPD-13227 in the cell. metacyc:RXN-12624, no gene assigned.
- metacyc:TRANS-23-DEHYDROADIPYL-COA + metacyc:WATER → metacyc:3-HYDROXYADIPYL-COA in the cell. metacyc:RXN-2425, no gene assigned.
- metacyc:3-HYDROXYADIPYL-COA ⇌ metacyc:WATER + metacyc:CPD0-2365 in the cell. metacyc:RXN0-6513, no gene assigned.
- metacyc:CYSTINE + metacyc:WATER ⇌ metacyc:PYRUVATE + metacyc:THIOCYSTEINE + metacyc:AMMONIUM in the cell. metacyc:CYSTHIOCYS-RXN, no gene assigned.
- metacyc:ATP + metacyc:CPD-12302 + metacyc:AMMONIUM → metacyc:AMP + metacyc:PROTON + metacyc:CPD-12295 + metacyc:PPI in the cell. metacyc:RXN-11338, no gene assigned.
- metacyc:CPD-7670 + metacyc:5-METHYL-THF + metacyc:PROTON → metacyc:TRIMETHYLSULFONIUM + metacyc:THF in the cell. metacyc:2.1.1.19-RXN, no gene assigned.
- metacyc:2R-HYDROPEROXY-FATTY-ACIDS + metacyc:PROTON → metacyc:Fatty-Aldehydes + metacyc:WATER + metacyc:CARBON-DIOXIDE in the cell. metacyc:RXN-4122, no gene assigned.
- metacyc:LINAMARIN + metacyc:WATER → metacyc:2-HYDROXY-2-METHYLPROPANENITRILE + metacyc:GLC in the cell. metacyc:RXN-5341, no gene assigned.
- metacyc:Cis-2-enoyl-CoAs + metacyc:WATER → metacyc:D-3-HYDROXYACYL-COA in the cell. metacyc:RXN-7838, no gene assigned.
- metacyc:ALPHA-MALTOSE + metacyc:WATER → 2 metacyc:ALPHA-GLUCOSE in the cell. metacyc:RXN-2141, no gene assigned.